Jak-STAT signaling pathway
Microarray Technology Reveals Potentially Novel Genes and Pathways Involved in Non-Functioning Pituitary Adenomas. X Qiao, et al. Balkan J Med Genet. 2016 Dec 1;19(2):5-16. PMC5343325, F5

Jak-STAT signaling pathway. Genes down-regulated in NFPAs are shown in green, while up-regulated genes are in red.

Candidate Homo sapiens genes, from OCR of the figure and alias matching: CBL, EPO, STAM, PIM1, IL6
